Energy Metabolism in Staphylococcus aureus subsp. aureus N315
Subsystem of iSB619, a genome-scale metabolic model of Staphylococcus aureus subsp. aureus N315. It holds 1 reaction and 2 genes.

reaction | equation | compartment | EC | gene rule | PMID
L-alanine dehydrogenase | L-Alanine + H2O + NAD+ -> H+ + NADH + Ammonium + Pyruvate | cytosol | 1.4.1.1 | SA_RS07210 or SA_RS08620 | -